Multiple regulation of NINJ1‐mediated plasma membrane rupture in health and disease
Ninjurin1 in cardiovascular and vascular biology: From molecular mechanisms to therapeutic opportunities. Muhammad Mamunur Rashid Mahib, et al. Clin Transl Med. 2026 Mar;16(3). PMC13093763, F2

Multiple regulation of NINJ1‐mediated plasma membrane rupture in health and disease. (a)Transcriptional control of NINJ1 expression. Priming signals (LPS, IFN‐, TNF‐) and cellular stress conditions (hypoxia, ROS, ER stress) activate transcription factors, including NF‐B and HIF‐1, which drive NINJ1 gene transcription in the nucleus. Epigenetic modifications, including histone acetylation and DNA methylation, modulate transcriptional accessibility. mRNA is exported to the cytoplasm for ribosomal translation, producing nascent NINJ1 protein. (b) Post‐translational modifications regulate NINJ1 protein stability, activity, and localization. N‐glycosylation at Asn60 promotes proper protein folding and stability in the endoplasmic reticulum. Phosphorylation by PKC and MLKL at Ser/Thr residues modulates oligomerization capacity and pore‐forming activity. Palmitoylation by DHHC acyltransferases at Cys residues targets NINJ1 to lipid rafts and specific membrane domains. Ubiquitination by E3 ligases at Lys residues marks NINJ1 for proteasomal degradation, controlling protein turnover. S‐nitrosylation and acetylation provide additional regulatory layers affecting protein conformation and function. (c) Cellular signaling pathways converge on NINJ1 to execute plasma membrane rupture. Four distinct cell death modalities—pyroptosis (NLRP3 inflammasome → Caspase‐1 → GSDMD), necroptosis (TNF receptor → necrosome → phospho‐MLKL), ferroptosis (iron/ROS → lipid peroxidation → GPX4 loss), and apoptosis (death receptor → Caspase‐8 → Caspase‐3)—activate NINJ1 through distinct upstream signals. Activated NINJ1 undergoes progressive oligomerization, forming higher‐order structures that insert into the plasma membrane. These oligomers assemble into membrane‐spanning pores that cause catastrophic plasma membrane rupture, releasing intracellular contents, including damage‐associated molecular patterns (DAMPs). (d) Disease contexts and pathophysiological consequences of NINJ1‐mediated membrane rupture. DAMP release (ATP, HMGB1, IL‐1, mitochondrial DNA, histones, S100 proteins, LDH, K+) triggers diverse pathological conditions. In infectious diseases, excessive NINJ1 activation during bacterial sepsis or viral infections amplifies inflammatory responses. Sterile inflammation driven by NINJ1 contributes to ischemia‐reperfusion injury and acute organ failure. Chronic diseases, including atherosclerosis and rheumatoid arthritis, are exacerbated by sustained low‐level NINJ1 activity. In autoimmune disorders (systemic lupus erythematosus, multiple sclerosis, type 1 diabetes), NINJ1‐mediated release of self‐ antigens perpetuates autoimmunity. Neurodegenerative diseases (Alzheimer's disease, Parkinson's disease, amyotrophic lateral sclerosis) feature NINJ1‐dependent neuroinflammation. In cancer, NINJ1 plays dual roles affecting tumor immunity and immunotherapy responses. These pathways converge on systemic inflammation, tissue damage, and adaptive immune activation, establishing NINJ1 as a central therapeutic target across multiple disease contexts

Automatic matches of the figure's words to Homo sapiens gene names (unchecked): NINJ1, TLR4, TNF, MLKL, HMGB1
